Possible Homo sapiens genes, matched automatically to the figure's text: ANGPT2, VPS51, KRAS, HRAS, NRAS, NPS, ZHX2, ARAF, BRAF, RAF1, NOTCH1, MAP2K2, MAP2K1, MAPK3, MAPK1

Caption: The signaling pathway of sacubitril/valsartan inhibiting VSMCs proliferation. Sacubitril/valsartan can inhibit the migration and proliferation of VSMCs induced by Ang II, which may be through Notch1/Jagged-1 and ERK1/2 pathways. On the one hand, Ang II increases the expression of Notch1 and Jagged-1, causing the proliferation and migration of VSMCs. On the other hand, it activates the ERK1/2 pathway, in which Ras is an upstream activator protein, Raf and MEK1/2 are activated in turn, resulting in increased phosphorylation of ERK1/2. In addition, sacubitril/valsartan also inhibits the decomposition of NPs, thereby inhibiting the proliferation and migration of VSMCs
Paper: Sacubitril/valsartan inhibits the proliferation of vascular smooth muscle cells through notch signaling and ERK1/2 pathway. Congfeng Xu, et al. BMC Cardiovasc Disord. 2024;24(NA). PMC10865611, F1
Pathway figure: Signaling pathway of sacubitril/valsartan inhibiting VSMCs proliferation
